# molecular chaperone DnaJ
KEGG ortholog K03686
Symbol: dnaJ

Functional classification:
KEGG Orthology (KO) > Brite Hierarchies > Protein families: genetic information processing > Chaperones and folding catalysts
KEGG Orthology (KO) > Brite Hierarchies > Protein families: genetic information processing > Mitochondrial biogenesis
Chaperones and folding catalysts > Heat shock proteins > HSP40 / DNAJ
Mitochondrial biogenesis > Mitochondrial protein import machinery > Matrix > Other matrix factors

Genes in model organisms:
Saccharomyces cerevisiae (budding yeast): MDJ1
Arabidopsis thaliana (thale cress): AT1G80030, AT2G22360, AT3G17830, AT4G39960, GFA2
Escherichia coli K-12 MG1655: dnaJ
Bacillus subtilis subsp. subtilis 168: dnaJ
Schizosaccharomyces pombe (fission yeast): mdj1
Oryza sativa japonica (Japanese rice): 107275576, 4331058, DJA7, 4338452, 4339933, 4351608, 9272246
Mycobacterium tuberculosis H37Rv: dnaJ1, dnaJ2
Pseudomonas aeruginosa PAO1: dnaJ
Synechocystis sp. PCC 6803: dnaJ

Cross-references:
COG: COG0484

References:
Qiu XB et al. The diversity of the DnaJ/Hsp40 family, the crucial partners for Hsp70 chaperones. Cell Mol Life Sci 63:2560-70 (2006) doi:10.1007/s00018-006-6192-6
Deloche O et al. Purification and biochemical properties of Saccharomyces cerevisiae Mdj1p, the mitochondrial DnaJ homologue. J Biol Chem 272:28539-44 (1997) PMID:9353316
